EC 2.4.1.266: glucosyl-3-phosphoglycerate synthase (BRENDA) (part 2 of 2)
Reaction: NDP-glucose + 3-phospho-D-glycerate = NDP + 2-O-(alpha-D-glucopyranosyl)-3-phospho-D-glycerate

Protein in Rhodopirellula baltica: RB1005 (Q7UXY8) [Cunha 2013]
Substrates and products in Rhodopirellula baltica: ADP-glucose + 3-phospho-D-glycerate -> ADP + 2-(O-alpha-D-glucopyranosyl)-3-phospho-D-glycerate [Cunha 2013]; GDP-glucose + 3-phospho-D-glycerate -> GDP + 2-(O-alpha-D-glucopyranosyl)-3-phospho-D-glycerate [Cunha 2013]; enzyme is rather non-specific for glucosyl donors using several glucose diphosphate nucleosides, with ADP-glucose being by far the preferred substrate, followed by UDP-glucose and GDP-glucose. Only 3-PGA can used as glucosyl acceptor leading to the formation of glucosyl 3-phosphoglycerate [Cunha 2013]; UDP-glucose + 3-phospho-D-glycerate -> UDP + 2-(O-alpha-D-glucopyranosyl)-3-phospho-D-glycerate [Cunha 2013]
Metals and ions in Rhodopirellula baltica: Co2+ (and Mn2+, stimulation) [Cunha 2013]; Mg2+ (maximum activtiy in presence of 1 mM Mg2+) [Cunha 2013]; Mn2+ (and Co2+, stimulation) [Cunha 2013]
Inhibitors (-) in Rhodopirellula baltica: EDTA (2.5 mM, 19% residual activity) [Cunha 2013]
KM in Rhodopirellula baltica: 0.4 mM for 3-phospho-D-glycerate (pH 7.5, 25°C) [Cunha 2013]; 0.7 mM for ADP-glucose (pH 7.5, 25°C) [Cunha 2013]
Specific activity in Rhodopirellula baltica: 0.03 µmol/min/mg (substrate GDP-glucose, pH 7.5, 25°C) [Cunha 2013]; 0.17 µmol/min/mg (substrate UDP-glucose, pH 7.5, 25°C) [Cunha 2013]; 1.1 µmol/min/mg (substrate ADP-glucose, pH 7.5, 25°C) [Cunha 2013]
Subunits in Rhodopirellula baltica: pentamer (5 * 44990, calculated) [Cunha 2013]
Molecular weight in Rhodopirellula baltica: 44990 Da (5 * 44990, calculated) [Cunha 2013]; 218600 Da (gel filtration) [Cunha 2013]
pH optimum in Rhodopirellula baltica: 7.5 [Cunha 2013]
Temperature optimum in Rhodopirellula baltica: 60 °C [Cunha 2013]
pI in Rhodopirellula baltica: 5.4 (calculated) [Cunha 2013]
Cloning in Rhodopirellula baltica: expression in Escherichia coli [Cunha 2013]
Names used in Rhodopirellula baltica: GpgS [Cunha 2013]; RB1005 [Cunha 2013]

Protein in Mycolicibacterium hassiacum: C731_3243 (K5B7Z4) [Alarico 2020]
Substrates and products in Mycolicibacterium hassiacum: ADP-glucose + 3-phospho-D-glycerate -> ADP + 2-O-(alpha-D-glucopyranosyl)-3-phospho-D-glycerate [Alarico 2020]; GDP-glucose + 3-phospho-D-glycerate -> GDP + 2-O-(alpha-D-glucopyranosyl)-3-phospho-D-glycerate [Alarico 2020]; cosubstrate efficiency in decreasing order: UDP-glucose,ADP-glucose and GDP-glucose. No cosubstrate: GDP-mannose [Alarico 2020]; UDP-glucose + 3-phospho-D-glycerate -> UDP + 2-O-(alpha-D-glucopyranosyl)-3-phospho-D-glycerate [Alarico 2020]
Metals and ions in Mycolicibacterium hassiacum: Mg2+ (GpgS is dependent on divalent cations in the decreasing order of efficiency: Mg2+ (20 mM) > Mn2+ (10 mM)) [Alarico 2020]
Subunits in Mycolicibacterium hassiacum: x * 33600, calculated from sequence [Alarico 2020]
pH stability in Mycolicibacterium hassiacum: 7-9 [Alarico 2020]
Thermal stability in Mycolicibacterium hassiacum: 37 °C (half-life 7.8 days) [Alarico 2020]; 50 °C (half-life 6.4 days) [Alarico 2020]; 60 °C (5 min, loss of activity) [Alarico 2020]; 63.5 °C (melting temperature, pH 7.5, in presence of substrates) [Alarico 2020]
Storage in Mycolicibacterium hassiacum: 0°C, one month, no loss of activity [Alarico 2020]; 23°C, one week, no loss of activity [Alarico 2020]
Cloning in Mycolicibacterium hassiacum: expression in Escherichia coli [Alarico 2020]

Protein in Prochlorococcus marinus: wcaA (Q7VCL3) [Klaehn 2010]
Natural substrates and products in Prochlorococcus marinus: key enzyme of glucosylglycerate synthesis [Klaehn 2010]
Substrates and products in Prochlorococcus marinus: ADP-glucose + 3-phospho-D-glycerate -> ADP + 2-O-(alpha-D-glucosyl)-3-phospho-D-glycerate [Klaehn 2010]
KM in Prochlorococcus marinus: 0.81 mM for ADP-glucose (pH 7.5, 30°C) [Klaehn 2010]; 3.07 mM for 3-phospho-D-glycerate (pH 7.5, 30°C) [Klaehn 2010]
Function in Prochlorococcus marinus: physiological function (key enzyme of glucosylglycerate synthesis. Glucosylglycerate is a widespread compatible solute among cyanobacteria. It appears to replace glutamate as an anion to counter monovalent cations in marine picocyanobacteria from N-poor environments) [Klaehn 2010]
Cloning in Prochlorococcus marinus: expression in Escherichia coli [Klaehn 2010]
Names used in Prochlorococcus marinus: glucosylphosphoglycerate synthase [Klaehn 2010]; GpgS [Klaehn 2010]

Protein in Synechococcus sp.: B1XHT9 (strain PCC 7002) [Klaehn 2010]
Natural substrates and products in Synechococcus sp.: key enzyme of glucosylglycerate synthesis [Klaehn 2010]
Substrates and products in Synechococcus sp.: ADP-glucose + 3-phospho-D-glycerate -> ADP + 2-O-(alpha-D-glucopyranosyl)-3-phospho-D-glycerate [Klaehn 2010]
KM in Synechococcus sp.: 0.81 mM for 3-phospho-D-glycerate (pH 7.5, 30°C) [Klaehn 2010]; 1.54 mM for ADP-glucose (pH 7.5, 30°C) [Klaehn 2010]
Function in Synechococcus sp.: physiological function (key enzyme of glucosylglycerate synthesis. Glucosylglycerate is a widespread solute among cyanobacteria. It appears to replace glutamate as an anion to counter monovalent cations in marine picocyanobacteria from N-poor environments) [Klaehn 2010]
Cloning in Synechococcus sp.: expression in Escherichia coli [Klaehn 2010]
Names used in Synechococcus sp.: glucosylphosphoglycerate synthase [Klaehn 2010]; GpgS [Klaehn 2010]

Protein in Mycolicibacterium smegmatis ATCC 700084: gpgS (A0R2E6) (strain 1102) [Empadinhas 2008]
Natural substrates and products in Mycolicibacterium smegmatis ATCC 700084: UDP-glucose + 3-phospho-D-glycerate -> UDP + 2-O-(alpha-D-glucopyranosyl)-3-phospho-D-glycerate (involved in biosynthesis of methylated polysaccharides) [Empadinhas 2008]
Substrates and products in Mycolicibacterium smegmatis ATCC 700084: ADP-alpha-D-glucose + D-3-phosphoglycerate -> ADP + 2-O-(alpha-D-glucopyranosyl)-3-phospho-D-glycerate [Empadinhas 2008]; GDP-glucose + 3-phospho-D-glycerate -> GDP + 2-O-(alpha-D-glucopyranosyl)-3-phospho-D-glycerate [Empadinhas 2008]; UDP-glucose + 3-phospho-D-glycerate -> UDP + 2-O-(alpha-D-glucopyranosyl)-3-phospho-D-glycerate [Empadinhas 2008]; UDP-glucose + D-3-phosphoglycerate -> UDP + 2-(beta-D-glucosyl)-sn-glycerol 3-phosphate (best substrates) [Empadinhas 2008]

Reaction and mechanism in unnamed organism: NDP-glucose + 3-phospho-D-glycerate = NDP + 2-O-(alpha-D-glucopyranosyl)-3-phospho-D-glycerate (reaction model wherein the catalytic site is essentially preformed, with a few conformational changes of lateral chain residues as the protein proceeds along the catalytic cycle) [Urresti 2012]
Substrates and products in unnamed organism: UDP-glucose + 3-phospho-D-glycerate -> UDP + 2-O-(alpha-D-glucopyranosyl)-3-phospho-D-glycerate [Gest 2008]
Subunits in unnamed organism: dimer (2 * 36540, calculated from sequence) [Gest 2008]
Names used in unnamed organism: GpgS [Gest 2008, Urresti 2012]; Rv1208 protein [Gest 2008, Kaur 2009]; MSMEG_5084 [Kaur 2009]

Protein in Rubrobacter xylanophilus DSM 9941: studied in [Empadinhas 2011]
Substrates and products in Rubrobacter xylanophilus DSM 9941: GDP-glucose + 3-phospho-D-glycerate -> GDP + 2-O-(alpha-D-glucopyranosyl)-3-phospho-D-glycerate [Empadinhas 2011]
Specific activity in Rubrobacter xylanophilus DSM 9941: 0.0629 µmol/min/mg (with GDP-glucose as a substrate) [Empadinhas 2011]
Names used in Rubrobacter xylanophilus DSM 9941: glucosyl-3-phosphoglycerate synthase/phosphatase [Empadinhas 2011]; GpgS/P [Empadinhas 2011]

Protein in Rhodopirellula baltica DSM 10527: RB1005 (Q7UXY8) [Cunha 2013]
Substrates and products in Rhodopirellula baltica DSM 10527: ADP-glucose + 3-phospho-D-glycerate -> ADP + 2-(O-alpha-D-glucopyranosyl)-3-phospho-D-glycerate [Cunha 2013]; GDP-glucose + 3-phospho-D-glycerate -> GDP + 2-(O-alpha-D-glucopyranosyl)-3-phospho-D-glycerate [Cunha 2013]; enzyme is rather non-specific for glucosyl donors using several glucose diphosphate nucleosides, with ADP-glucose being by far the preferred substrate, followed by UDP-glucose and GDP-glucose. Only 3-PGA can used as glucosyl acceptor leading to the formation of glucosyl 3-phosphoglycerate [Cunha 2013]; UDP-glucose + 3-phospho-D-glycerate -> UDP + 2-(O-alpha-D-glucopyranosyl)-3-phospho-D-glycerate [Cunha 2013]

Protein in Mycolicibacterium hassiacum DSM 44199: C731_3243 (K5B7Z4) [Alarico 2020]
Substrates and products in Mycolicibacterium hassiacum DSM 44199: ADP-glucose + 3-phospho-D-glycerate -> ADP + 2-O-(alpha-D-glucopyranosyl)-3-phospho-D-glycerate [Alarico 2020]; GDP-glucose + 3-phospho-D-glycerate -> GDP + 2-O-(alpha-D-glucopyranosyl)-3-phospho-D-glycerate [Alarico 2020]; cosubstrate efficiency in decreasing order: UDP-glucose,ADP-glucose and GDP-glucose. No cosubstrate: GDP-mannose [Alarico 2020]; UDP-glucose + 3-phospho-D-glycerate -> UDP + 2-O-(alpha-D-glucopyranosyl)-3-phospho-D-glycerate [Alarico 2020]

Protein in Mycobacterium tuberculosis ATCC 25618: gpgS (P9WMW9) [Albesa-Jove 2015, Kumar 2014, Albesa-Jove 2017]
Substrates and products in Mycobacterium tuberculosis ATCC 25618: a single ionizable residue is involved catalysis (pKa = 6.3) that must be deprotonated for full activity. A solvent kinetic isotope effect of 2.0 on kcat is consistent with a proton in flight during the rate-determining step [Kumar 2014]; UDP-glucose + 3-phospho-D-glycerate -> UDP + 2-(O-alpha-D-glucopyranosyl)-3-phospho-D-glycerate [Kumar 2014]; UDP-glucose + 3-phospho-D-glycerate -> UDP + 2-O-(alpha-D-glucopyranosyl)-3-phospho-D-glycerate [Albesa-Jove 2017]

Protein in Mycobacterium tuberculosis H37Rv: gene gpgS or Rv1208 [Empadinhas 2008]
Substrates and products in Mycobacterium tuberculosis H37Rv: ADP-alpha-D-glucose + D-3-phosphoglycerate -> ADP + 2-O-(alpha-D-glucopyranosyl)-3-phospho-D-glycerate [Empadinhas 2008]; UDP-glucose + D-3-phosphoglycerate -> UDP + 2-(beta-D-glucosyl)-sn-glycerol 3-phosphate (best substrates) [Empadinhas 2008]

Protein in Prochlorococcus marinus SS120: wcaA (Q7VCL3) [Klaehn 2010]
Natural substrates and products in Prochlorococcus marinus SS120: key enzyme of glucosylglycerate synthesis [Klaehn 2010]
Substrates and products in Prochlorococcus marinus SS120: ADP-glucose + 3-phospho-D-glycerate -> ADP + 2-O-(alpha-D-glucosyl)-3-phospho-D-glycerate [Klaehn 2010]

References:
[Empadinhas 2008] Empadinhas, N.; Albuquerque, L.; Mendes, V.; Macedo-Ribeiro, S.; da Costa, M.S. Identification of the mycobacterial glucosyl-3-phosphoglycerate synthase (2008), FEMS Microbiol. Lett., 280, 195-202.
[Klaehn 2010] Klaehn, S.; Steglich, C.; Hess, W.R.; Hagemann, M. Glucosylglycerate: a secondary compatible solute common to marine cyanobacteria from nitrogen-poor environments (2010), Environ. Microbiol., 12, 83-94.
[Gest 2008] Gest, P.; Kaur, D.; Pham, H.T.; van der, Woerd, M.; Hansen, E.; Brennan, P.J.; Jackson, M.; Guerin, M.E. Preliminary crystallographic analysis of GpgS, a key glucosyltransferase involved in methylglucose lipopolysaccharide biosynthesis in Mycobacterium tuberculosis (2008), Acta Crystallogr. Sect. F, 64, 1121-1124.
[Empadinhas 2011] Empadinhas, N.; Pereira, P.J.; Albuquerque, L.; Costa, J.; Sá-Moura, B.; Marques, A.T.; Macedo-Ribeiro, S.; da Costa, M.S. Functional and structural characterization of a novel mannosyl-3-phosphoglycerate synthase from Rubrobacter xylanophilus reveals its dual substrate specificity (2011), Mol. Microbiol., 79, 76-93.
[Kaur 2009] Kaur, D.; Pham, H.; Larrouy-Maumus, G.; Riviere, M.; Vissa, V.; Guerin, M.E.; Puzo, G.; Brennan, P.J.; Jackson, M. Initiation of methylglucose lipopolysaccharide biosynthesis in mycobacteria (2009), PLoS One, 4(5), e5447.
[Urresti 2012] Urresti, S.; Albesa-Jove, D.; Schaeffer, F.; Pham, H.T.; Kaur, D.; Gest, P.; van der Woerd, M.J.; Carreras-Gonzalez, A.; Lopez-Fernandez, S.; Alzari, P.M.; Brennan, P.J.; Jackson, M.; Guerin, M.E. Mechanistic insights into the retaining glucosyl-3-phosphoglycerate synthase from mycobacteria (2012), J. Biol. Chem., 287, 24649-24661.
[Cunha 2013] Cunha, S.; dAvo, A.F.; Mingote, A.; Lamosa, P.; da Costa, M.S.; Costa, J. Mannosylglucosylglycerate biosynthesis in the deep-branching phylum Planctomycetes: characterization of the uncommon enzymes from Rhodopirellula baltica (2013), Sci. Rep., 3, 2378.
[Albesa-Jove 2015] Albesa-Jove, D.; Mendoza, F.; Rodrigo-Unzueta, A.; Gomollon-Bel, F.; Cifuente, J.O.; Urresti, S.; Comino, N.; Gomez, H.; Romero-Garcia, J.; Lluch, J.M.; Sancho-Vaello, E.; Biarnes, X.; Planas, A.; Merino, P.; Masgrau, L.; Guerin, M.E. A native ternary complex trapped in a crystal reveals the catalytic mechanism of a retaining glycosyltransferase (2015), Angew. Chem. Int. Ed. Engl., 54, 9898-9902.
[Kumar 2014] Kumar, G.; Guan, S.; Frantom, P.A. Biochemical characterization of the retaining glycosyltransferase glucosyl-3-phosphoglycerate synthase from Mycobacterium tuberculosis (2014), Arch. Biochem. Biophys., 564, 120-127.
[Alarico 2020] Alarico, S.; Nunes-Costa, D.; Silva, A.; Costa, M.; Macedo-Ribeiro, S.; Empadinhas, N. A genuine mycobacterial thermophile Mycobacterium hassiacum growth, survival and GpgS stability at near-pasteurization temperatures (2020), Microbiology, 166, 474-483 .
[Albesa-Jove 2017] Albesa-Jove, D.; Romero-Garcia, J.; Sancho-Vaello, E.; Contreras, F.X.; Rodrigo-Unzueta, A.; Comino, N.; Carreras-Gonzalez, A.; Arrasate, P.; Urresti, S.; Biarnes, X.; Planas, A.; Guerin, M.E. Structural snapshots and loop dynamics along the catalytic cycle of glycosyltransferase GpgS (2017), Structure, 25, 1034-1044 .